# GRIK2 homotetramer

Organism: Homo sapiens
Source: CORUM
Cell line: HEK293 cells
Purification: western blot; x-ray crystallography
Reference: PMID 21791290

Native glutamate receptor ion channels are usually tetrameric assemblies containing two or more different subunits. Kainate receptors can form functional homomeric ion channels. The KA1 and KA2 subunits are obligate heteromers which function only in combination with GluR5-7. GluR6 (=GRIK2) assembles as both homodimer and homotetramer, GluR6 and KA2 (=GRIK5) coassemble as both heterodimers and heterotetramers with a 2:2 stoichiometry of assembly (PMID: 21791290).

Subunits (1):
- GRIK2 (glutamate ionotropic receptor kainate type subunit 2): Glutamate receptor ionotropic, kainate 2; 4 copies

Synonyms: GLUR6 homotetramer
Functions: glutamate-gated receptor activity; kainate selective glutamate receptor activity; kainate selective glutamate receptor complex; protein tetramerization
Drugs: Topiramate reduces membrane depolarization by AMPA/Kainate receptors. The efficacy of topiramate in migraine is likely due to inhibitory effects on the AMPA and kainate subtypes of glutamate receptors and, to a lesser extent, voltage-gated calcium channels (PMID: 32119417). Topiramate was also found to alter the gut microbiome to aid in its anti-seizure effect (PMID: 37942078).
